Reaction: L-argininium(1+) (CHEBI:32682) + 1-ammonio-1-deoxy-scyllo-inositol 4-phosphate(1-) (CHEBI:58325) => 1-guanidino-1-deoxy-scyllo-inositol 4-phosphate(1-) (CHEBI:57656) + L-ornithinium(1+) (CHEBI:46911)

Catalytic residues:
- Asp179 (Asp179 in PDB 1bwd chain A, CATH 3.75.10.10): modifies pKa
- His227 (His227 in PDB 1bwd chain A, CATH 3.75.10.10): proton shuttle (general acid/base)
- Asp229 (Asp229 in PDB 1bwd chain A, CATH 3.75.10.10): proton shuttle (general acid/base)
- His331 (His331 in PDB 1bwd chain A, CATH 3.75.10.10): proton shuttle (general acid/base)
- Cys332 (Cys332 in PDB 1bwd chain A, CATH 3.75.10.10): covalent catalysis, proton shuttle (general acid/base)
- Asp108 (Asp108 in PDB 1bwd chain A, CATH 3.75.10.10): electrostatic stabiliser
- Glu9 (Glu9 in PDB 1bwd chain A, CATH 3.75.10.10): modifies pKa
- Asn286 (Asn286 in PDB 1bwd chain A, CATH 3.75.10.10): modifies pKa

Mechanism proposal 1 (rating 3 of 3): The proposed transamidination starts with the binding of L-arginine and the subsequent nucleophilic attack of the thiolate anion of Cys332 on the positively polarized carbon atom of the guanidino group. As the tetrahedral transition state decays, a covalent cysteine−amidino intermediate and l-ornithine are formed. The binding of the amidino acceptor scyllo-inosamine 4-phosphate, the nucleophilic attack on the planar isothiourea group, and the liberation of the reaction product are the final steps of the reaction cycle.
Step 1. 
References: (PMID:9922132)

The enzyme is scyllo-inosamine-4-phosphate amidinotransferase (EC 2.1.4.2), M-CSA entry 434. Reference protein: strB1 (P08078) of Streptomyces griseus.
Inosamine-phosphate amidinotransferase catalyses two reactions in the biosynthesis of antibiotics in the streptomycin family. The structure of this enzyme is similar to that of glycine amidinotransferase, being an alpha-beta 5-propeller and the active site residues are in the same spatial positions.
